bis(2-guanidinoethyl)disulfide
Rattus norvegicus, Comparative Toxicogenomics Database, MeSH C014363

Interactions in context:
- bis(2-guanidinoethyl)disulfide inhibits the reaction [Indomethacin results in increased activity of MPO protein] (PMID 11713966)
